TLE3
Organism: Homo sapiens

Complexes listed under this subunit:
Tle3-Aes complex: TLE3, TLE5 [Compleat; PMID 8955148]
TBX20-TLE3 repressor complex: TLE3, TBX20 [CORUM; PMID 24024827]
NK-3-Groucho complex: NKX3-2, TLE1, TLE2, TLE3, TLE4, NKX3-1, TLE6 [Compleat; PMID 10559189]